Organism: Homo sapiens

Regulation collected from pathway and interaction resources:
- RPS6KB1 (Ribosomal protein S6 kinase beta-1) acts on [this gene product] [PhosphoSite, REACH, Sparser, iPTMnet; PMID 12446764, 16922515, 17376973, 22080836, 24180586, 24806451, 31112584, 25268320, 27957526]
- CSNK2A1 (Casein kinase II subunit alpha) acts on [this gene product] [Kinexus, PhosphoSite, RLIMS-P, iPTMnet; PMID 12446764]
- STUB1 (E3 ubiquitin-protein ligase CHIP) inhibits [this gene product] [SIGNOR; PMID 25268320]
- NRF1 (Nuclear respiratory factor 1) induces transcription of [this gene product] [DoRothEA-A, ExTRI, FANTOM4, HOCOMOCO, HTRI, HTRIdb, SIGNOR, TRRUST, DoRothEA confidence A; PMID 11058604, 15175277, 16500891, 16886907, 18782566, 24250222, 9302255, 9328468]
- SP1 (Transcription factor Sp1) induces transcription of [this gene product] [DoRothEA-A, ExTRI, FANTOM4, HTRI, HTRIdb, SIGNOR, TRRUST, DoRothEA confidence A; PMID 10612627, 15175277, 15479157, 16500891, 16886907, 9328468]
- TFAP2A (Transcription factor AP-2-alpha) induces transcription of [this gene product] [DoRothEA-A, ExTRI, FANTOM4, HTRI, HTRIdb, DoRothEA confidence A; PMID 10612627, 15930016, 16886907]
- USF1 (Upstream stimulatory factor 1) induces transcription of [this gene product] [ExTRI, FANTOM4, RegNetwork, SIGNOR, TRED, TRRUST, DoRothEA confidence A; PMID 11058604, 15175277, 18782566]
- USF2 (Upstream stimulatory factor 2) induces transcription of [this gene product] [ExTRI, FANTOM4, RegNetwork, SIGNOR, TRED, TRRUST, DoRothEA confidence A; PMID 11058604, 15175277, 18782566]
- MYC (Myc proto-oncogene protein) induces transcription of [this gene product] [ExTRI, TRRUST, DoRothEA confidence D; PMID 15175277, 9328468]
- AR (Androgen receptor) regulates transcription of [this gene product] [HTRIdb; PMID 20610535]
- CGGBP1 (CGG triplet repeat-binding protein 1) represses transcription of [this gene product] [GOA, IntAct, DoRothEA confidence D; PMID 10692448]
- CREB1 (Cyclic AMP-responsive element-binding protein 1) induces transcription of [this gene product] [ExTRI, NTNU.Curated; PMID 16500891]
- NFE2L2 (Nuclear factor erythroid 2-related factor 2) induces transcription of [this gene product] [ExTRI, FANTOM4, NTNU.Curated, DoRothEA confidence D; PMID 16500891]
- NFYA (Nuclear transcription factor Y subunit alpha) induces transcription of [this gene product] [HTRI, HTRIdb, DoRothEA confidence D; PMID 16886907]
- SP3 (Transcription factor Sp3) induces transcription of [this gene product] [ExTRI, GEREDB, SIGNOR; PMID 15479157]
- hsa-miR-101-3p targets the mRNA of [this gene product] [miRTarBase; PMID 23390134]
- hsa-miR-129 targets the mRNA of [this gene product] [miRTarBase; PMID 23390134]
- hsa-miR-130b-3p targets the mRNA of [this gene product] [miRTarBase; PMID 24021279]
- hsa-miR-19b-3p targets the mRNA of [this gene product] [miRecords; PMID 20435064]
- hsa-miR-221 targets the mRNA of [this gene product] [miRTarBase; PMID 23390134]
- hsa-miR-302b-5p targets the mRNA of [this gene product] [miRecords; PMID 20435064]
- BCYRN1P2 acts on [this gene product] [LncRNADisease; PMID 19239885]
- Phosphorylation at Ser500 by RPS6KB1 [PhosphoSite, REACH, Sparser; PMID 24806451, 25268320, 27957526]; CSNK2A1 [KEA, PhosphoSite, RLIMS-P; PMID 12446764]
- Binding partners, no direction known: CALCOCO2 [HINT, InnateDB; PMID 21903422]; CYFIP1 [HPRD, Lit-BM-17, SPIKE; PMID 11438699]; CYFIP2 [HINT, HPRD, Lit-BM-17, SPIKE; PMID 11438699, 12837692]; [this gene product] [DIP, HINT, IntAct, Lit-BM-17; PMID 17850748, 21446998, 25416280, 25799254, 26374839, 7489725, 31413325, 10567518]; FXR1 [HINT, HPRD, IntAct, Lit-BM-17; PMID 32525608, 7489725, 10527928, 8668200, 21653829, 31413325, 24778252, 26186194]; FXR2 [HINT, HPRD, IntAct, Lit-BM-17, SPIKE; PMID 30217970, 33961781, 7489725, 8668200, 10567518, 21653829, 24722188, 24778252, 16713569]; NUFIP1 [HINT, HPRD, Lit-BM-17; PMID 10556305, 12837692]; NUFIP2 [DIP, HINT, HPRD, Lit-BM-17; PMID 16407062, 12837692, 32525608]; SFPQ [HINT, IntAct; PMID 32525608, 21653829, 31413325]; STAU1 [HPRD, InnateDB; PMID 15121898]; UBE2I [BioGRID, HPRD, Lit-BM-17, SPIKE; PMID 11367701, 26496610, 16713569]

Intercellular roles and location: intracellular, plasma membrane

Target: FMR1
Identifier: Q06787
Protein name: Fragile X messenger ribonucleoprotein 1